Reaction: L-methionine:thioredoxin-disulfide S-oxidoreductase [L-methionine (R)-S-oxide-forming]
KEGG reaction R07608

Equation
L-Methionine + Thioredoxin disulfide + H2O <=> L-Methionine (R)-S-oxide + Thioredoxin

Compounds
H2O (C00001, H2O)
L-Methionine (C00073, C5H11NO2S)
Thioredoxin (C00342, C10H14N4O4S2R4)
Thioredoxin disulfide (C00343, C10H12N4O4S2R4)
L-Methionine (R)-S-oxide (C15998, C5H11NO3S)

Substrate-product pairs
Thioredoxin / Thioredoxin disulfide (RC00013)
L-Methionine / L-Methionine (R)-S-oxide (RC00639)

Enzymes
L-methionine (R)-S-oxide reductase (EC 1.8.4.14)

Cross-references
RHEA: 21263
